MNXR137268: 3-hydroxyacyl-thioester dehydratase

Reaction: 3-hydroxypalmitoyl-acp = trans-Hexadec-2-enoyl-[acp] + H2O
Not balanced or not checked.
Compounds:
- 3-hydroxypalmitoyl-acp (MNXM10036; seedM:cpd16858)
- trans-Hexadec-2-enoyl-[acp] (MNXM728711; chebi:10729), C16H29OS*, charge 0, SMILES [*]SC(=O)/C=C/CCCCCCCCCCCCC
- H2O (WATER; mnx:WATER), H2O, charge 0, SMILES [H]O[H]

The same reaction in each source database:
- ModelSEED rxn12994 (3-hydroxyacyl-thioester dehydratase; HTD2_7): 3-hydroxypalmitoyl-acp = H2O + (2E)-Hexadecenoyl-[acp]
